MNXR135284: aryldialkylphosphatase

Reaction: Dialkyl phosphate + Aryl alcohol = Aryl dialkyl phosphate + H2O
Not balanced or not checked.
EC numbers: 3.1.8.1 (aryldialkylphosphatase)

The same reaction in each source database:
- ModelSEED rxn06543: H2O + Aryl dialkyl phosphate = H+ + Aryl alcohol + Dialkyl phosphate
